Organism: Dictyoglomus turgidum (strain DSM 6724 / Z-1310)

Member: Phospho-N-acetylmuramoyl-pentapeptide-transferase, gene mraY (Dtur_1250), UniProt B8E328, EC 2.7.8.13
  UDP-N-acetyl-alpha-D-muramoyl-L-alanyl-gamma-D-glutamyl-meso-2,6-diaminopimeloyl-D-alanyl-D-alanine + di-trans,octa-cis-undecaprenyl phosphate = di-trans,octa-cis-undecaprenyl diphospho-N-acetyl-alpha-D-muramoyl-L-alanyl-D-glutamyl-meso-2,6-diaminopimeloyl-D-alanyl-D-alanine + UMP [RHEA:28386]
  Cofactors: Mg(2+)
  Location: Cell inner membrane; Multi-pass membrane protein
  Function: Catalyzes the initial step of the lipid cycle reactions in the biosynthesis of the cell wall peptidoglycan: transfers peptidoglycan precursor phospho-MurNAc-pentapeptide from UDP-MurNAc-pentapeptide onto the lipid carrier undecaprenyl phosphate, yielding undecaprenyl-pyrophosphoryl-MurNAc-pentapeptide, known as lipid I.
  Evidence for the pathway: by sequence model
Member: UDP-N-acetylmuramate--L-alanine ligase, gene murC (Dtur_1246), UniProt B8E324, EC 6.3.2.8
  UDP-N-acetyl-alpha-D-muramate + L-alanine + ATP = UDP-N-acetyl-alpha-D-muramoyl-L-alanine + ADP + phosphate + H(+) [RHEA:23372]
  Location: Cytoplasm
  Function: Cell wall formation.
  Evidence for the pathway: by sequence model
Member: UDP-N-acetylglucosamine--N-acetylmuramyl-(pentapeptide) pyrophosphoryl-undecaprenol N-acetylglucosamine transferase, gene murG (Dtur_1247), UniProt B8E325, EC 2.4.1.227
  di-trans,octa-cis-undecaprenyl diphospho-N-acetyl-alpha-D-muramoyl-L-alanyl-D-glutamyl-meso-2,6-diaminopimeloyl-D-alanyl-D-alanine + UDP-N-acetyl-alpha-D-glucosamine = di-trans,octa-cis-undecaprenyl diphospho-[N-acetyl-alpha-D-glucosaminyl-(1->4)]-N-acetyl-alpha-D-muramoyl-L-alanyl-D-glutamyl-meso-2,6-diaminopimeloyl-D-alanyl-D-alanine + UDP + H(+) [RHEA:31227]
  Location: Cell inner membrane; Peripheral membrane protein; Cytoplasmic side
  Function: Cell wall formation. Catalyzes the transfer of a GlcNAc subunit on undecaprenyl-pyrophosphoryl-MurNAc-pentapeptide (lipid intermediate I) to form undecaprenyl-pyrophosphoryl-MurNAc-(pentapeptide)GlcNAc (lipid intermediate II).
  Evidence for the pathway: by sequence model

Pathway: peptidoglycan biosynthesis (cell wall biogenesis) in Dictyoglomus turgidum (strain DSM 6724 / Z-1310).
